Pathway figure: Biosynthetic reactions targeted during the construction of E
Paper: Detoxifying Escherichia coli for endotoxin-free production of recombinant proteins. Uwe Mamat, et al. Microb Cell Fact. 2015;14:57. PMC4404585, F1

Caption: Biosynthetic reactions targeted during the construction of E. coli strains KPM318 and KPM404. The late acyltransferases LpxL and LpxM of the constitutive pathway transfer laurate and myristate, respectively, to Kdo2-lipid IVA to form the characteristic acyloxyacyl units of hexaacylated Kdo2-lipid A. In contrast, LpxP, PagP and EptA are regulated in response to certain stimuli such as incorporation of palmitoleate in place of laurate by LpxP at low growth temperatures or PagP-catalyzed palmitoylation of lipid A upon phospholipid translocation to the outer leaflet of the outer membrane, for example, in strains defective in LPS biosynthesis. The acyl-acyl carrier protein (ACP) serves as the preferred acyl donor for various lipid A-acyltransferases.
